Caption: Schematic diagram of the mechanism by which aripiprazole causes extrapyramidal symptoms (EPS). Both the G protein pathway and the β-arrestin pathway can decrease dopamine signaling.
Paper: Open Bite Malocclusion Following Aripiprazole Treatment in Children and Adolescents. Takahiko Nagamine. Innov Clin Neurosci. 2023 Spring;20(4-6):9-10. PMC10306378, F2
Pathway figure: Open Bite Malocclusion Following Aripiprazole Treatment in Children and Adolescents
